A drug

Efficacy
* Diagnostic aid (blood volume determination, intrathecal imaging), Radioactive agent

Name of this drug: Iodinated I 131 albumin (USP)
KEGG drug D02795
Also called: Albumin iodinated I 131

Cross-references
* PubChem: 17396953
